Pathway figure: Mechanisms of resistance to PI3K-mTOR inhibitors in human cancer
Paper: Molecular mechanisms of tumor resistance to PI3K-mTOR-targeted therapy. Jing Tan, et al. Chin J Cancer. 2013 Jul;32(7):376-379. PMC3845604, Figure 1

Caption: PI3K-mTOR inhibitors induce PI3K-dependent and/or MYC-dependent resistance mechanisms to PI3K-mTOR-targeted therapy. Targeting the PI3K-mTOR pathway causes MYC activation through PDK1-dependent MYC phosphorylation and MYC amplification, which is parallel to PIK3CA-dependent AKT and MAPK activation, attenuating therapeutic effect of PI3K-mTOR inhibitors. PI3K, phosphatidylinositide 3-kinase; mTOR, mammalian target of rapamycin; PDK1, 3-phosphoinositide-dependent kinase 1; PI3KCA, phosphatidylinositol-4,5-bisphosphate 3-kinase, catalytic subunit alpha; MAPK, mitogen-activated protein kinase.
